# Stk39 (serine/threonine kinase 39)

Organism: Mus musculus
Source: PhosphoSitePlus regulatory sites

Modified sites with a known effect (3):
- T243 phosphorylation: TRNKVRKtFVGTPCW | domain Pkinase | function: enzymatic activity, induced | process: cell cycle regulation; cell motility, induced; cell growth, induced; cell adhesion, inhibited | PMID 16382158; 20463172; 21486947; 36662229
- T247 phosphorylation: VRKTFVGtPCWMAPE | domain Pkinase | function: enzymatic activity, induced | PMID 16382158
- S383 phosphorylation: VRRVPGSsGHLHKTE | function: intracellular localization; phosphorylation; enzymatic activity, induced | note: apical phosphorylation at the apical membrane of DCT segments that is absent in SPAK KO mice; Increased phosphorylation of T96 and T101 of NKCC2; Regulatory volume increase (RVI) induced. Activity of NKCC1 cotransporter induced | PMID 20463172; 23940364; 24808538; 25651563; 26108786

Protein type: EC 2.7.11.1; KINASE; Kinase, protein; Protein kinase, STE; Protein kinase, Ser/Thr (non-receptor)
UniProt: Q9Z1W9
